# VAV2 (vav guanine nucleotide exchange factor 2)

Organism: Homo sapiens
Source: PhosphoSitePlus regulatory sites

Modified sites with a known effect (2):
- Y142 phosphorylation: TENDDDVyRSLEELA | function: intracellular localization | process: cell adhesion, induced | note: localization to focal adhesions | PMID 24858039
- Y172 phosphorylation: EDGGDDIyEDIIKVE | function: activity, induced; molecular association, regulation | process: cell growth, induced; cell adhesion, induced | protein binding: MST3 (induced) | note: increased VAV2 Y172 phosphorylation | PMID 25386896; 26910843

Protein type: GEF; GEF, Rac/Rho; Motility/polarity/chemotaxis
UniProt: P52735
